Relations of Homo sapiens FBXW5 in PhosphoSitePlus, through Pathway Commons

FBXW5 has its phosphorylation controlled by PLK4 [PMID 21725316].